A drug

[Properties]
* Component: Ethyl icosapentate, Ethyl docosahexaenoate

[Efficacy]
* Antihyperlipidemic, Triglyceride synthesis inhibitor, Lipoprotein lipase (LPL) activator, Cholesteryl ester transfer protein inhibitor

[Diseases]
* Hypertriglyceridemia

[Targets]
* LPL
* CETP

[Pathways of the targets]
* Glycerolipid metabolism (hsa00561)
* PPAR signaling pathway (hsa03320)
* Cholesterol metabolism (hsa04979)

[Class]
* Hypolipidemic agent
* DG01946  Hypolipidemic agent

The drug described above: Omega-3-acid ethyl esters (USP)
KEGG drug D05255
Also called: Omacor (TN)

[Products]
* LOVAZA (Waylis Therapeutics LLC), LOVAZA (Woodward Pharma Services LLC), OMEGA-3-ACID ETHYL ESTER (Bionpharma), OMEGA-3-ACID ETHYL ESTERS (A-S Medication Solutions), OMEGA-3-ACID ETHYL ESTERS (A-S Medication Solutions), OMEGA-3-ACID ETHYL ESTERS (A-S Medication Solutions), OMEGA-3-ACID ETHYL ESTERS (A-S Medication Solutions), OMEGA-3-ACID ETHYL ESTERS (A-S Medication Solutions), OMEGA-3-ACID ETHYL ESTERS (American Health Packaging), OMEGA-3-ACID ETHYL ESTERS (Amneal Pharmaceuticals LLC), OMEGA-3-ACID ETHYL ESTERS (Apotex Corp.), OMEGA-3-ACID ETHYL ESTERS (AvKARE), OMEGA-3-ACID ETHYL ESTERS (Bryant Ranch Prepack), OMEGA-3-ACID ETHYL ESTERS (Bryant Ranch Prepack), OMEGA-3-ACID ETHYL ESTERS (Bryant Ranch Prepack), OMEGA-3-ACID ETHYL ESTERS (Bryant Ranch Prepack), OMEGA-3-ACID ETHYL ESTERS (Camber Pharmaceuticals), OMEGA-3-ACID ETHYL ESTERS (Chartwell RX), OMEGA-3-ACID ETHYL ESTERS (EPIC PHARMA), OMEGA-3-ACID ETHYL ESTERS (Golden State Medical Supply), OMEGA-3-ACID ETHYL ESTERS (KD Pharma USA), OMEGA-3-ACID ETHYL ESTERS (KD Pharma USA), OMEGA-3-ACID ETHYL ESTERS (Lifestar Pharma LLC), OMEGA-3-ACID ETHYL ESTERS (Major Pharmaceuticals), OMEGA-3-ACID ETHYL ESTERS (Major Pharmaceuticals), OMEGA-3-ACID ETHYL ESTERS (NCS HealthCare of KY), OMEGA-3-ACID ETHYL ESTERS (PURACAP LABORATORIES LLC DBA BLU PHARMACEUTICALS), OMEGA-3-ACID ETHYL ESTERS (Par Pharmaceutical), OMEGA-3-ACID ETHYL ESTERS (Procaps S A), OMEGA-3-ACID ETHYL ESTERS (REMEDYREPACK), OMEGA-3-ACID ETHYL ESTERS (Strides Pharma Science Limited), OMEGA-3-ACID ETHYL ESTERS (XLCare Pharmaceuticals)

[Classification]
* Anatomical Therapeutic Chemical (ATC) classification > C CARDIOVASCULAR SYSTEM > C10 LIPID MODIFYING AGENTS > C10A LIPID MODIFYING AGENTS, PLAIN > C10AX Other lipid modifying agents > C10AX06 Omega-3-triglycerides incl. other esters and acids
* USP drug classification > Cardiovascular Agents > Dyslipidemics, Other > Omega-3-acid Ethyl Esters
* Therapeutic category of drugs in Japan > 2  Agents affecting individual organs > 21  Cardiovascular agents > 218  Hyperlipidemia agents > 2189  Others
* Drug groups > Hypolipidemic agent > DG01946  Hypolipidemic agent
* Drug classes > Cardiovascular agent > DG01946  Hypolipidemic agent
* Target-based classification of drugs > Transporters > Other transporters > Channels and pores (TC:1) > CETP
* Target-based classification of drugs > Enzymes > Hydrolases (EC3) > Carboxylic-ester hydrolases > LPL
* New drug approvals in the USA [br08319.html] > New molecular entities and new therapeutic biological products
* New drug approvals in Japan [br08318.html] > Drugs with new active ingredients
* New drug approvals in the USA, Europe and Japan [br08328.html] > Approval dates by FDA, EMA and PMDA

[Comment]
* Therapeutic category: 2189
* ATC code: C10AX06
* Product: D05255<JP/US>

[Cross-references]
* PubChem: 47206969
